# Artemisinic alcohol
KEGG compound C20307

Properties
* Formula: C15H24O
* Exact mass: 220.1827
* Mol weight: 220.35

Reactions
* Amorpha-4,11-diene + Oxygen + [Reduced NADPH---hemoprotein reductase] <=> Artemisinic alcohol + [Oxidized NADPH---hemoprotein reductase] + H2O (R10023, EC 1.14.14.114, 1.14.13.158)
* Artemisinic alcohol + Oxygen + [Reduced NADPH---hemoprotein reductase] <=> Artemisinic aldehyde + [Oxidized NADPH---hemoprotein reductase] + 2 H2O (R10024, EC 1.14.14.114, 1.14.13.158)

Classification
* Lipids > PR  Prenol lipids > PR01 Isoprenoids > PR0103 C15 isoprenoids (sesquiterpenes) > PR010319 Eudesmane sesquiterpenoids

Cross-references
* PubChem: 163312045
